Data on one enzyme class from the literature (BRENDA)
Reaction: (3-deoxy-alpha-D-manno-oct-2-ulopyranosylonate)-(2->4)-(3-deoxy-alpha-D-manno-oct-2-ulopyranosylonate)-(2->6)-2-deoxy-2-{[(3R)-3-hydroxytetradecanoyl]amino}-3-O-[(3R)-3-hydroxytetradecanoyl]-4-O-phosphono-beta-D-glucopyranosyl-(1->6)-2-deoxy-3-O-[(3R)-3-hydroxytetradecanoyl]-2-{[(3R)-3-hydroxytetradecanoyl]amino}-1-O-phosphono-alpha-D-glucopyranose + 4-amino-4-deoxy-alpha-L-arabinopyranosyl undecaprenyl phosphate = (3-deoxy-alpha-D-manno-oct-2-ulopyranosylonate)-(2->4)-(3-deoxy-alpha-D-manno-oct-2-ulopyranosylonate)-(2->6)-2-deoxy-2-{[(3R)-3-hydroxytetradecanoyl]amino}-3-O-[(3R)-3-hydroxytetradecanoyl]-4-O-phosphono-beta-D-glucopyranosyl-(1->6)-2-deoxy-3-O-[(3R)-3-hydroxytetradecanoyl]-2-{[(3R)-3-hydroxytetradecanoyl]amino}-1-O-(4-amino-4-deoxy-alpha-L-arabinopyranosyl)phosphono-alpha-D-glucopyranose + undecaprenyl phosphate

Natural substrates and products:
- 3-deoxy-alpha-D-manno-oct-2-ulopyranosyl-(2->4)-3-deoxy-alpha-D-manno-oct-2-ulopyranosyl-(2->6)-2-deoxy-2-[[(3R)-3-hydroxypentadecanoyl]amino]-3-O-[(3R)-3-hydroxytetradecanoyl]-4-O-phosphono-beta-D-glucopyranosyl-(1->6)-2-deoxy-3-O-[(3R)-3-hydroxytetradecanoyl]-2-[[(3R)-3-hydroxytetradecanoyl]amino]-1-O-phosphono-alpha-D-glucopyranose + 4-amino-4-deoxy-alpha-L-arabinopyranosyl undecaprenyl phosphate -> 3-deoxy-alpha-D-manno-oct-2-ulopyranosyl-(2->4)-3-deoxy-alpha-D-manno-oct-2-ulopyranosyl-(2->6)-2-deoxy-2-[[(3R)-3-hydroxypentadecanoyl]amino]-3-O-[(3R)-3-hydroxytetradecanoyl]-4-O-(4-amino-4-deoxy-alpha-L-arabinopyranosyl)phosphono-beta-D-glucopyranosyl-(1->6)-2-deoxy-3-O-[(3R)-3-hydroxytetradecanoyl]-2-[[(3R)-3-hydroxytetradecanoyl]amino]-1-O-(4-amino-4-deoxy-alpha-L-arabinopyranosyl)phosphono-alpha-D-glucopyranose + undecaprenyl phosphate (attachment of the cationic sugar 4-amino-4-deoxy-L-arabinose to lipid A is required for the maintenance of polymyxin resistance in Salmonella typhimurium. Lipid A molecules containing a Kdo disaccharide are modified with two 4-amino-4-deoxy-alpha-L-arabinose units (at the 1-phosphate moiety and at the 4'-phosphate moiety), indicating that the addition of L-Ara4N to the 4'-position is KDO-dependent. ArnT is a bifunctional glycosyltransferase in that it can incorporate two 4-amino-4-deoxy-alpha-L-arabinose units. Transfer to lipid A occurs on the periplasmic side of the inner membrane); Salmonella enterica subsp. enterica serovar Typhimurium [Trent 2001]

Substrates and products:
- 3-deoxy-alpha-D-manno-oct-2-ulopyranosyl-(2->4)-3-deoxy-alpha-D-manno-oct-2-ulopyranosyl-(2->6)-2-deoxy-2-[[(3R)-3-hydroxypentadecanoyl]amino]-3-O-[(3R)-3-hydroxytetradecanoyl]-4-O-phosphono-beta-D-glucopyranosyl-(1->6)-2-deoxy-3-O-[(3R)-3-hydroxytetradecanoyl]-2-[[(3R)-3-hydroxytetradecanoyl]amino]-1-O-phosphono-alpha-D-glucopyranose + 4-amino-4-deoxy-alpha-L-arabinopyranosyl undecaprenyl phosphate -> 3-deoxy-alpha-D-manno-oct-2-ulopyranosyl-(2->4)-3-deoxy-alpha-D-manno-oct-2-ulopyranosyl-(2->6)-2-deoxy-2-[[(3R)-3-hydroxypentadecanoyl]amino]-3-O-[(3R)-3-hydroxytetradecanoyl]-4-O-(4-amino-4-deoxy-alpha-L-arabinopyranosyl)phosphono-beta-D-glucopyranosyl-(1->6)-2-deoxy-3-O-[(3R)-3-hydroxytetradecanoyl]-2-[[(3R)-3-hydroxytetradecanoyl]amino]-1-O-(4-amino-4-deoxy-alpha-L-arabinopyranosyl)phosphono-alpha-D-glucopyranose + undecaprenyl phosphate (lipid A molecules containing a KDO disaccharide are modified with two 4-amino-4-deoxy-alpha-L-arabinose units (at the 1-phosphate moiety and at the 4'-phosphate moiety), indicating that the addition of L-Ara4N to the 4'-position is KDO-dependent); Salmonella enterica subsp. enterica serovar Typhimurium [Trent 2001]

Localisation:
- membrane (inner membrane); Salmonella enterica subsp. enterica serovar Typhimurium [Trent 2001]

pH optimum:
- 6.5; Salmonella enterica subsp. enterica serovar Typhimurium [Trent 2001]

Temperature optimum:
- 30 °C (assay at); Salmonella enterica subsp. enterica serovar Typhimurium [Trent 2001]

Cloning:
- overxpression of the L-Ara4N lipid A transferase (ArnT) behind a T7lac promoter; Salmonella enterica subsp. enterica serovar Typhimurium [Trent 2001]

Enzyme: EC 2.4.2.B4: (KDO)2-lipid IV(A) 4-amino-4-deoxy-L-arabinosyltransferase.
Class: Transferases > Glycosyltransferases > Pentosyltransferases
Synonyms: L-Ara4N transferase
Protein:
- Salmonella enterica subsp. enterica serovar Typhimurium, Bacillus sp. (in: Bacteria), Bacillus sp. (in: Bacteria) OTU6, Bacillus sp. (in: Bacteria) OTU9, Brevibacterium sp., Paenibacillus sp., Pseudomonas sp., Pseudomonas sp. OTU3, [Brevibacterium] frigoritolerans, [Brevibacterium] frigoritolerans OTU3 [Trent 2001, Soborg 2014]
Names used:
- L-Ara4N transferase; Salmonella enterica subsp. enterica serovar Typhimurium, Pseudomonas sp., Bacillus sp. (in: Bacteria), Brevibacterium sp., Paenibacillus sp., [Brevibacterium] frigoritolerans [Trent 2001, Soborg 2014]
- yfbI; Pseudomonas sp., Bacillus sp. (in: Bacteria), Brevibacterium sp., Paenibacillus sp., [Brevibacterium] frigoritolerans [Soborg 2014]

References:
[Trent 2001] Trent, M.S.; Ribeiro, A.A.; Lin, S.; Cotter, R.J.; Raetz, C.R. An inner membrane enzyme in Salmonella and Escherichia coli that transfers 4-amino-4-deoxy-L-arabinose to lipid A: induction on polymyxin-resistant mutants and role of a novel lipid-linked donor (2001), J. Biol. Chem., 276, 43122-43131.
[Soborg 2014] Soborg, D.A.; Hendriksen, N.B.; Kroer, N. Occurrence and expression of bacterial human virulence gene homologues in natural soil bacteria (2014), FEMS Microbiol. Ecol., 90, 520-532.